Pathway figure: Nitrate-nitrite-nitric oxide pathway as a potential therapeutic target toward increasing nitric oxide bioavailability and improve vascular function in chronic kidney disease (CKD)
Paper: Nutraceuticals as a potential adjunct therapy toward improving vascular health in CKD. Nicholas T. Kruse. Am J Physiol Regul Integr Comp Physiol. 2019 Nov 1;317(5):R719-R732. PMC6879846, F7

Caption: The nitrate-nitrite-nitric oxide pathway as a potential therapeutic target toward increasing nitric oxide bioavailability and improve vascular function in chronic kidney disease (CKD). NO, nitric oxide; NOS, nitric oxide synthase; SNA, sympathetic nervous system activation.
